Pathway: L-valine biosynthesis
Organism: Aspergillus candidus

Class: Amino-acid biosynthesis

Sub-pathway: L-valine from pyruvate
Step 1 of 4: Acetolactate synthase catalytic subunit, mitochondrial, gene cfoL, UniProt A0A2I2F2I5, EC 2.2.1.6
  2 pyruvate + H(+) => (2S)-2-acetolactate + CO2 [RHEA:25249]
  2-oxobutanoate + pyruvate + H(+) => (S)-2-ethyl-2-hydroxy-3-oxobutanoate + CO2 [RHEA:27654]
  Cofactors: Mg(2+), thiamine diphosphate
  Location: Mitochondrion
  Evidence for the pathway: by similarity
